One subsystem of iIS312_Trypomastigote, a genome-scale metabolic model of Trypanosoma cruzi Dm28c: 6 reactions and 4 genes.

1. 3-mercaptopyruvate sulfurtransferase, EC 2.8.1.2
   H+ + Pyruvate + Thiocyanate -> Hydrogen cyanide + Mercaptopyruvate  (cytosol)
   Genes: TCDM_01945

2. Serine O-acetyltransferase, EC 2.3.1.30
   Acetyl-CoA + L-Serine <-> O-Acetyl-L-serine + CoA  (cytosol)
   Genes: TCDM_02781

3. O-acetyl-L-serine sulfhydrylase, EC 2.5.1.47
   O-Acetyl-L-serine + Thiosulfate -> Acetate + S-Sulfo-L-cysteine  (cytosol)
   Genes: TCDM_02303

4. Cysteine synthase, EC 2.5.1.47, 2.5.1.65
   O-Acetyl-L-serine + Hydrogen sulfide -> Acetate + L-Cysteine  (cytosol)
   Genes: TCDM_02303

5. Cysteinyl-tRNA synthetase, EC 6.1.1.16, 6.1.1.15
   ATP C10H12N5O13P3 + L-Cysteine + TRNA(Cys) -> AMP C10H12N5O7P + L-Cysteinyl-tRNA(Cys) + Diphosphate  (cytosol)
   Genes: TCDM_05846

6. Cysteine synthase (Thiosulfate)
   O-Acetyl-L-serine + Reduced tryparedoxin + Thiosulfate -> Acetate + L-Cysteine + H+ + Sulfite + Oxidized tryparedoxin  (cytosol)
   Genes: TCDM_02303

Genes: TCDM_05846, TCDM_02303, TCDM_01945, TCDM_02781

Subsystem: *Cysteine Metabolism